Organism: Escherichia coli (strain UTI89 / UPEC)

Sub-pathway: protoheme from protoporphyrin-IX
Step 1 of 1: Ferrochelatase, gene hemH (UTI89_C0503), UniProt Q1RF60, EC 4.98.1.1
  heme b + 2 H(+) = protoporphyrin IX + Fe(2+) [RHEA:22584]
  Location: Cytoplasm
  Function: Catalyzes the ferrous insertion into protoporphyrin IX.
  Evidence for the pathway: by sequence model

Pathway: protoheme biosynthesis (porphyrin-containing compound metabolism) in Escherichia coli (strain UTI89 / UPEC).
